Sulpiride
Rattus norvegicus, Comparative Toxicogenomics Database, MeSH D013469

Sulpiride results in increased expression of mRNA:
- Cyp11a1, Hsd3b2, Nr5a2, Prl, Scarb1, Star (PMID 21427058)
- Cish, Socs1, Socs3 (PMID 18162529)
- Srd5a1, Srd5a2 (PMID 18978642)
- Hsp90aa1 (PMID 26466350)

Sulpiride results in decreased expression of mRNA:
- Ahr, Cyp1a1, Cyp1a2 (PMID 26466350)
- Akr1c3 (PMID 21427058)
- Irs1 (PMID 29551354)

Sulpiride results in increased expression of protein:
- Cyp11a1, Prl, Scarb1, Star (PMID 21427058)

Sulpiride results in decreased expression of protein:
- Gh1, Ins1 (PMID 26466350)

Sulpiride results in increased secretion of protein:
- Prl (PMID 18978642)
- Sst (PMID 17961553)

Sulpiride binds to protein:
- Drd2 (PMID 2901473)

Sulpiride results in decreased activity of protein:
- Drd2 (PMID 7644023)

Sulpiride results in increased expression of:
- Drd2 (PMID 1351265)

Sulpiride affects the localization of protein modified form:
- Foxo1 (PMID 26466350)

Sulpiride affects the secretion of protein:
- Lhb (PMID 18162529)

Sulpiride results in increased expression of mRNA alternative form:
- Prlr (PMID 18162529)

Sulpiride results in increased activity of protein:
- Th (PMID 2884129)

Interactions in context:
- Sulpiride inhibits the reaction [Benzo(a)pyrene results in increased expression of AHR mRNA] (PMID 26466350)
- Sulpiride promotes the reaction [Benzo(a)pyrene results in increased expression of AHRR mRNA] (PMID 26466350)
- Sulpiride inhibits the reaction [Benzo(a)pyrene results in increased expression of ARNT mRNA] (PMID 26466350)
- Estradiol promotes the reaction [Sulpiride results in increased expression of CISH mRNA] (PMID 18162529)
- Sulpiride inhibits the reaction [Benzo(a)pyrene results in increased expression of CYP1A1 mRNA] (PMID 26466350)
- Sulpiride inhibits the reaction [Benzo(a)pyrene results in increased expression of CYP1A2 mRNA] (PMID 26466350)
- Methamphetamine inhibits the reaction [Sulpiride binds to DRD2 protein] (PMID 2891082)
- Sulpiride binds to and results in decreased activity of DRD2 protein (PMID 8774428)
- Sulpiride inhibits the reaction [Tacrolimus affects the activity of DRD2 protein] (PMID 15332494)
- Benzo(a)pyrene affects the reaction [Sulpiride results in decreased expression of GH1 protein] (PMID 26466350)
- Sulpiride inhibits the reaction [Benzo(a)pyrene results in increased expression of HSP90AA1 mRNA] (PMID 26466350)
- [Sulpiride co-treated with Benzo(a)pyrene] results in decreased expression of INS1 protein (PMID 26466350)
- Sulpiride results in decreased expression of and results in increased phosphorylation of IRS1 protein (PMID 29551354)
- Benzo(a)pyrene promotes the reaction [Sulpiride results in increased expression of PRL protein] (PMID 26466350)
- Sulpiride inhibits the reaction [Bromocriptine results in decreased secretion of PRL protein] (PMID 7670571)
- Sulpiride inhibits the reaction [Cabergoline results in decreased secretion of PRL protein] (PMID 7670571)
- Estradiol promotes the reaction [Sulpiride results in increased expression of SOCS3 mRNA] (PMID 18162529)
- Sulpiride inhibits the reaction [Dopamine results in decreased activity of TH protein] (PMID 2884129)
- Sulpiride inhibits the reaction [Rotenone results in decreased expression of TH protein] (PMID 18289173)

Effects on cell and tissue processes:
- Sulpiride results in increased activation of protein kinase B activity, in Epididymis, Intra-Abdominal Fat (PMID 29551354)
- Benzo(a)pyrene inhibits the reaction [Sulpiride results in decreased dopamine biosynthetic process], in Hypothalamus (PMID 26466350)
- Sulpiride results in decreased dopamine biosynthetic process, in Hypothalamus (PMID 26466350)
- Sulpiride results in decreased fatty acid homeostasis, in Serum (PMID 29551354)
- [Sulpiride results in decreased fatty acid homeostasis] which results in increased abundance of Fatty Acids, Nonesterified, in Serum (PMID 29551354)
- Sulpiride results in decreased glucose homeostasis, in Plasma (PMID 29551354)
- [Sulpiride results in decreased glucose homeostasis] which results in decreased abundance of Blood Glucose, in Plasma (PMID 29551354)
- Sulpiride results in decreased histamine secretion mediated by immunoglobulin, in Hypothalamus, Posterior (PMID 7683115)
- Sulpiride inhibits the reaction [Amphetamine results in decreased inhibitory postsynaptic potential], in Brain, Neurons (PMID 11790512)
- Sulpiride inhibits the reaction [Cocaine results in decreased inhibitory postsynaptic potential], in Brain, Neurons (PMID 11790512)
- Sulpiride inhibits the reaction [Benzo(a)pyrene results in increased monooxygenase activity], in Liver (PMID 26466350)
- Sulpiride results in decreased monooxygenase activity, in Liver (PMID 26466350)
- Sulpiride results in increased negative regulation of fat cell proliferation, in Epididymis, Intra-Abdominal Fat, Adipocytes, White (PMID 29551354)
- Sulpiride inhibits the reaction [Benzo(a)pyrene results in increased norepinephrine biosynthetic process], in Hypothalamus (PMID 26466350)
- Sulpiride results in decreased norepinephrine biosynthetic process, in Hypothalamus (PMID 26466350)
- Sulpiride results in increased positive regulation of cell size, in Epididymis, Intra-Abdominal Fat, Adipocytes, White (PMID 29551354)
- Sulpiride results in increased positive regulation of sequestering of triglyceride, in Liver (PMID 29551354)
- Sulpiride inhibits the reaction [N,N-di-n-propyldopamine results in decreased regulation of blood pressure], in Arteries (PMID 7252851)
- Sulpiride inhibits the reaction [Pergolide results in decreased regulation of blood pressure], in Tail, Arteries (PMID 6707926)
- Sulpiride inhibits the reaction [Pergolide results in decreased regulation of heart rate], in Heart (PMID 6707926)
- Sulpiride results in decreased triglyceride homeostasis, in Plasma (PMID 29551354)
- [Sulpiride results in decreased triglyceride homeostasis] which results in increased abundance of Triglycerides, in Plasma (PMID 29551354)
